Caption: Model indicated that LCA exacerbates necrotizing enterocolitis (NEC) by inhibiting enterocyte proliferation through arresting at G1/S phase in a β‐catenin‐dependent manner
Paper: The inhibition of enterocyte proliferation by lithocholic acid exacerbates necrotizing enterocolitis through downregulating the Wnt/β‐catenin signalling pathway. Zhoushan Feng, et al. Cell Prolif. 2022 May;55(5):e13228. PMC9136529, F7
Pathway figure: Inhibition of enterocyte proliferation by lithocholic acid exacerbates necrotizing enterocolitis through downregulating the Wnt/B‐catenin signalling pathway
